CSTF1 (Homo sapiens): relations recorded in Comparative Toxicogenomics Database
Gene-to-gene relations here were derived automatically, often by joining two papers through a shared chemical. They need not mean that one gene acts on the other.

CSTF1 has its expression controlled by INS [PMID 28628672].
CSTF1 has its state changed by AQP7 [PMID 11972053, 32406909]; AQP9 [PMID 11972053, 19341753, 32406909]; AS3MT [PMID 28537708, 32406909]; CTSL [PMID 23968587, 32406909]; GSTO1 [PMID 16930657, 32406909]; OGA; PNP [PMID 12928150, 19248796, 32406909]; SLCO1B1 [PMID 16479312, 32406909].
CSTF1 is affected by 3-isobutyl-1-methyl-7H-xanthine [PMID 28628672]; CGP 52608 [PMID 28238834]; Cuprizon [PMID 34122009]; Delta(9)-tetrahydrocannabinol [PMID 29691375]; Salinomycin [PMID 19682730]; Silver [PMID 26014281]; Vincristine [PMID 23649840]; acrolein [PMID 32699268]; alpha-pinene [PMID 32699268]; arsenite(3-) [PMID 32406909]; bisphenol A [PMID 28628672]; bisphenol F [PMID 28628672]; caffeine [PMID 35688186]; cannabidiol [PMID 34122009]; clozapine [PMID 34122009]; copper(II) sulfate [PMID 19549813]; coumestrol [PMID 19167446]; cyclosporin A [PMID 20106945]; dexamethasone [PMID 28628672]; dicrotophos [PMID 28302478]; doxorubicin [PMID 29803840]; enzyme inhibitor [PMID 23301498]; formaldehyde [PMID 20655997]; indometacin [PMID 28628672]; ivermectin [PMID 32959892].
CSTF1 is affected by ozone [PMID 32699268]; potassium dichromate [PMID 23718831]; quartz [PMID 27917503]; ribonucleotide; silicon dioxide [PMID 27917503]; valproic acid [PMID 29154799]; volatile organic compound [PMID 32699268].
CSTF1 is in a complex with G3BP1; RORA.